Regulator: TSHZ3
Type: protein
Organism: Homo sapiens
Identifier: Q63HK5
Protein name: Teashirt homolog 3

Targets:
TSHZ3 up-regulates the activity of HDAC1 by relocalization. PMID 19343227
TSHZ3 represses the expression of CASP4 by transcriptional regulation. PMID 19343227